A1cf (MGI:MGI:1917115)
GO-CAM causal activity model. Organism: Mus musculus.

Annotated activities:
- A1cf acts causally upstream of or within embryo implantation [PMID 16055734]
- A1cf acts causally upstream of or within cytidine to uridine editing (input Apob) [PMID 24916387]
- A1cf acts causally upstream of or within mRNA modification (occurs in 3rd ventricle; input Apob) [PMID 20541607]
- A1cf acts causally upstream of or within mRNA localization resulting in post-transcriptional regulation of gene expression (occurs in hepatocyte; primary input Apob) [PMID 20541607]
- A1cf has protein binding; input Rbm47 [PMID 24916387]
Other statements:
- A1cf (located in cytoplasm (part of liver)) [PMID 20541607]
- A1cf (located in nucleus (part of liver)) [PMID 20541607]